Relations of Homo sapiens KCNE4 in Comparative Toxicogenomics Database, through Pathway Commons
This database curates links between chemicals and genes. Its gene-to-gene pairs are inferred by rule, often only because both genes are linked to the same chemical, so the cited papers may not show a direct effect.

KCNE4 is affected by 17beta-estradiol [PMID 19619570, 20660070]; 2,3,7,8-tetrachlorodibenzodioxine [PMID 19619570, 29673856]; 8-Br-cAMP [PMID 22079614]; CGP 52608 [PMID 28238834]; Delta(9)-tetrahydrocannabinol [PMID 29691375]; S-(1,2-dichlorovinyl)-L-cysteine [PMID 33725128]; aristolochic acid A [PMID 33212167]; benzo[a]pyrene [PMID 27901495]; bisphenol A [PMID 29275510, 30816183, 30951980, 32156529]; doxorubicin [PMID 29803840]; lead(0) [PMID 28903495]; nickel atom [PMID 25583101]; paracetamol [PMID 26690555]; polychlorobiphenyl [PMID 21334430]; progesterone [PMID 20660070, 21795739]; triclosan [PMID 30510588]; urethane [PMID 28818685]; valproic acid [PMID 29154799].
KCNE4 is in a complex with RORA.